PHC1: pathway-derived functional interactions
Reactome functional interaction network. Organism: Homo sapiens.

PHC1 acts on [catalysis, shared input] SUMO1, UBE2I.
PHC1 acts on [catalysis] CASP8AP2, CETN2, CTBP1, DNMT3A, HNRNPK, SUMO2, SUMO3.
PHC1 inhibits (-) and is acted on by [activation, inhibition] KDM6B.
PHC1 is acted on by [catalysis] MAPK11, MAPK14, MAPKAPK3.
PHC1 is functionally linked, without direction, to [same complex, shared input] H3-3A, H3C1, H3C15, H4C1.
PHC1 is functionally linked, without direction, to [same complex] BMI1, CBX2, CBX4, CBX6, CBX8, COMMD3, PCGF2, PHC2, PHC3, RING1, RNF2, RYBP, SCMH1.